PRF1: innate immunity interactions
Curated in InnateDB. Organism: Homo sapiens.

- PRF1 physically associates with PRF1 (physical association). comigration in non denaturing gel electrophoresis, lymphocyte, chronic myeloid leukemia cell line, PMID 21685908